Organism: Buchnera aphidicola subsp. Acyrthosiphon pisum (strain 5A)

Member: Lipoprotein signal peptidase, gene lspA (BUAP5A_146), UniProt B8D8U9, EC 3.4.23.36
  Release of signal peptides from bacterial membrane prolipoproteins. Hydrolyzes -Xaa-Yaa-Zaa-|-(S,diacylglyceryl)Cys-, in which Xaa is hydrophobic (preferably Leu), and Yaa (Ala or Ser) and Zaa (Gly or Ala) have small, neutral side chains.
  Location: Cell inner membrane; Multi-pass membrane protein
  Function: This protein specifically catalyzes the removal of signal peptides from prolipoproteins.
  Evidence for the pathway: by sequence model

Pathway: lipoprotein biosynthesis (signal peptide cleavage) (protein modification) in Buchnera aphidicola subsp. Acyrthosiphon pisum (strain 5A).
